Reaction: H2O + CDPcholine <-> CMP + Choline phosphate (SABIO-RK)

Homo sapiens: Phosphoric diester hydrolases (EC 3.1.4).
  CDPcholine + H2O => CMP + Choline phosphate; rate law Michaelis-Menten; recombinant; pH 5, 37 °C; kcat 1.29 ± 0.38 s^-1, Vmax 1.29e-07 ± 3.8e-08 M s^-1, concentration(CDPcholine) 0 to 0.002 M, Km(CDPcholine) 0.0002621 ± 6.378e-05 M, concentration(unknown compound) 1e-07 M, kcat/Km(CDPcholine) 4889 ± 283.4 M^-1 s^-1
Rattus norvegicus: Mn2+-dependent ADP-ribose/CDP-alcohol diphosphatase (EC 3.6.1.53), Adprm (Q5M886). Source: Mn2+-dependent ADP-ribose/CDP-alcohol pyrophosphatase: a novel metallophosphoesterase family preferentially expressed in rodent immune cells (PMID 18352857).
  CDPcholine + H2O => Choline phosphate + CMP; tissue liver; activated by Mn2+; rate law Michaelis-Menten; recombinant; pH 7.5, 37 °C; kcat/Km(CDPcholine) 9.5e+04 M^-1 s^-1, Km(CDPcholine) 0.0003 ± 2.2e-05 M, concentration(CDPcholine) 0 to 0.0025 M, kcat 28.5 ± 0.6 s^-1, concentration(Mn2+) 0.0001 M
  H2O + CDPcholine => Choline phosphate + CMP; tissue liver; activated by Mn2+; rate law Michaelis-Menten; recombinant; pH 7.5, 37 °C; concentration(CDPcholine) 0.0005 M, concentration(Mn2+) 0 to 0.0001 M, Km(Mn2+) 1e-06 to 4e-06 M, kcat 17.8 s^-1